Peptidoglycan biosynthesis in Campylobacter fetus subsp. fetus (strain 82-40)

Class: Cell wall biogenesis

Member: Phospho-N-acetylmuramoyl-pentapeptide-transferase, gene mraY (CFF8240_1359), UniProt A0RQL9, EC 2.7.8.13
  UDP-N-acetyl-alpha-D-muramoyl-L-alanyl-gamma-D-glutamyl-meso-2,6-diaminopimeloyl-D-alanyl-D-alanine + di-trans,octa-cis-undecaprenyl phosphate = di-trans,octa-cis-undecaprenyl diphospho-N-acetyl-alpha-D-muramoyl-L-alanyl-D-glutamyl-meso-2,6-diaminopimeloyl-D-alanyl-D-alanine + UMP [RHEA:28386]
  Cofactors: Mg(2+)
  Location: Cell inner membrane; Multi-pass membrane protein
  Function: Catalyzes the initial step of the lipid cycle reactions in the biosynthesis of the cell wall peptidoglycan: transfers peptidoglycan precursor phospho-MurNAc-pentapeptide from UDP-MurNAc-pentapeptide onto the lipid carrier undecaprenyl phosphate, yielding undecaprenyl-pyrophosphoryl-MurNAc-pentapeptide, known as lipid I.
  Evidence for the pathway: by sequence model
Member: UDP-N-acetylglucosamine 1-carboxyvinyltransferase, gene murA (CFF8240_0888), UniProt A0RPC8, EC 2.5.1.7
  phosphoenolpyruvate + UDP-N-acetyl-alpha-D-glucosamine = UDP-N-acetyl-3-O-(1-carboxyvinyl)-alpha-D-glucosamine + phosphate [RHEA:18681]
  Location: Cytoplasm
  Evidence for the pathway: by sequence model
Member: UDP-N-acetylglucosamine--N-acetylmuramyl-(pentapeptide) pyrophosphoryl-undecaprenol N-acetylglucosamine transferase, gene murG (CFF8240_0845), UniProt A0RP87, EC 2.4.1.227
  di-trans,octa-cis-undecaprenyl diphospho-N-acetyl-alpha-D-muramoyl-L-alanyl-D-glutamyl-meso-2,6-diaminopimeloyl-D-alanyl-D-alanine + UDP-N-acetyl-alpha-D-glucosamine = di-trans,octa-cis-undecaprenyl diphospho-[N-acetyl-alpha-D-glucosaminyl-(1->4)]-N-acetyl-alpha-D-muramoyl-L-alanyl-D-glutamyl-meso-2,6-diaminopimeloyl-D-alanyl-D-alanine + UDP + H(+) [RHEA:31227]
  Location: Cell inner membrane; Peripheral membrane protein; Cytoplasmic side
  Function: Cell wall formation. Catalyzes the transfer of a GlcNAc subunit on undecaprenyl-pyrophosphoryl-MurNAc-pentapeptide (lipid intermediate I) to form undecaprenyl-pyrophosphoryl-MurNAc-(pentapeptide)GlcNAc (lipid intermediate II).
  Evidence for the pathway: by sequence model
Member: Glutamate racemase, gene murI (CFF8240_0590), UniProt A0RNJ6, EC 5.1.1.3
  L-glutamate = D-glutamate [RHEA:12813]
  Function: Provides the (R)-glutamate required for cell wall biosynthesis.
  Evidence for the pathway: by sequence model
